# dihydropyrimidinase-related protein 4
KEGG ortholog K28088
Symbol: DPYSL4, CRMP3

## Genes in model organisms
- Homo sapiens (human): DPYSL4
- Rattus norvegicus (rat): Dpysl4
